A compound

[Properties]
Formula: C15H20O3
Exact mass: 248.1412
Mol weight: 248.32

[Classification]
Lipids > PR  Prenol lipids > PR01 Isoprenoids > PR0103 C15 isoprenoids (sesquiterpenes) > PR010309 Germacrane sesquiterpenoids
Phytochemical compounds > Terpenoids > Sesquiterpenoids (C15) > Germacrenes

The compound described above: Parthenolide
KEGG compound C07609

[Cross-references]
CAS: 20554-84-1
PubChem: 9811
LIPIDMAPS: LMPR0103090002
KNApSAcK: C00003345
NIKKAJI: J15.880A
